A KEGG ortholog group

[Functional classification]
  KEGG Orthology (KO) > Brite Hierarchies > Protein families: metabolism > Lipid biosynthesis proteins
  Lipid biosynthesis proteins > Polyketide synthase > Modular PKS

The ortholog described above: mycoketide-CoA synthase
KEGG ortholog K12436
Symbol: pks12
EC: 2.3.1.295

[Genes in model organisms]
  Mycobacterium tuberculosis H37Rv: pks12

[Cross-references]
  COG: COG3321

[References]
  Matsunaga I et al. Mycobacterium tuberculosis pks12 produces a novel polyketide presented by CD1c to T cells. J Exp Med 200:1559-69 (2004) doi:10.1084/jem.20041429
